Enzyme: mannosyl-3-phosphoglycerate synthase
EC 2.4.1.217
Class: Transferases > Glycosyltransferases > Hexosyltransferases
Systematic name: GDP-mannose:3-phospho-D-glycerate 3-alpha-D-mannosyltransferase
Also called: MPG synthase; GDP-mannose:3-phosphoglycerate 3-alpha-D-mannosyltransferase

## Reaction
  GDP-mannose + 3-phospho-D-glycerate = GDP + 2-(alpha-D-mannosyl)-3-phosphoglycerate

## Reactions in KEGG
  GDP-mannose + 3-Phospho-D-glycerate <=> GDP + 2-(alpha-D-Mannosyl)-3-phosphoglycerate (R05768)

## Substrates
  GDP-mannose; 3-phospho-D-glycerate

## Products
  GDP; 2-(alpha-D-mannosyl)-3-phosphoglycerate

## Pathways
  Fructose and mannose metabolism (map00051)
  Metabolic pathways (map01100)

## Comment
  Requires Mg2+. The enzyme is absolutely specific for GDPmannose and 3-phosphoglycerate, and transfers the mannosyl group with retention of configuration. In the hyperthermophilic archaeon Pyrococcus horikoshii, the mannosyl-3-phosphoglycerate formed is subsequently dephosphorylated by a specific phosphatase, EC 3.1.3.70 (mannosyl-3-phosphoglycerate phosphatase), producing mannosylglycerate.

## Orthologs
  mannosyl-3-phosphoglycerate synthase (K05947)

## History
  EC 2.4.1.217 created 2002

## References
  Empadinhas N et al. Pathway for the synthesis of mannosylglycerate in the hyperthermophilic archaeon Pyrococcus horikoshii. Biochemical and genetic characterization of key enzymes. J Biol Chem 276:43580-8 (2001) PMID:11562374
